Organism: Mus musculus
Source: CORUM 5.0

Subunits:
Agtr1a
Cnr1

Complex: Agtr1a-Cnr1 complex